Relations of Homo sapiens 3-phosphonatooxypyruvate(3-) in Recon X, through Pathway Commons
The pairs below are inferred automatically from reactions and complexes. Any citations are for those, not for the pair itself.

3-phosphonatooxypyruvate(3-) is produced from 3-phosphonato-D-glycerate(3-) [PMID 10713460].
3-phosphonatooxypyruvate(3-) is used to produce 2-oxoglutarate(2-) [PMID 12633500]; O-phospho-L-serine [PMID 12633500].
3-phosphonatooxypyruvate(3-) reacts with L-glutamate(1-) [PMID 12633500].